Organism: Sulfurisphaera tokodaii (strain DSM 16993 / JCM 10545 / NBRC 100140 / 7) (Sulfolobus tokodaii)

Member: Thiamine thiazole synthase, gene thi4 (STK_03610), UniProt Q975R0, EC 2.4.2.59
  hydrogen sulfide + glycine + NAD(+) = ADP-5-ethyl-4-methylthiazole-2-carboxylate + nicotinamide + 3 H2O + H(+) [RHEA:55704]
  Cofactors: Fe(2+)
  Function: Involved in the biosynthesis of the thiazole moiety of thiamine. Catalyzes the conversion of NAD and glycine to adenosine diphosphate 5-(2-hydroxyethyl)-4-methylthiazole-2-carboxylate (ADT), an adenylated thiazole intermediate, using free sulfide as a source of sulfur.
  Evidence for the pathway: by sequence model
Member: Phosphomethylpyrimidine synthase, gene thiC (STK_18640), UniProt Q96ZH0, EC 4.1.99.17
  5-amino-1-(5-phospho-beta-D-ribosyl)imidazole + S-adenosyl-L-methionine = 4-amino-2-methyl-5-(phosphooxymethyl)pyrimidine + CO + 5'-deoxyadenosine + formate + L-methionine + 3 H(+) [RHEA:24840]
  Cofactors: [4Fe-4S] cluster
  Evidence for the pathway: by sequence model
Member: Probable tRNA sulfurtransferase, gene thiI (STK_22250), UniProt Q96YE5, EC 2.8.1.4
  [ThiI sulfur-carrier protein]-S-sulfanyl-L-cysteine + a uridine in tRNA + 2 reduced [2Fe-2S]-[ferredoxin] + ATP + H(+) = [ThiI sulfur-carrier protein]-L-cysteine + a 4-thiouridine in tRNA + 2 oxidized [2Fe-2S]-[ferredoxin] + AMP + diphosphate [RHEA:24176]
  [ThiS sulfur-carrier protein]-C-terminal Gly-Gly-AMP + S-sulfanyl-L-cysteinyl-[cysteine desulfurase] + AH2 = [ThiS sulfur-carrier protein]-C-terminal-Gly-aminoethanethioate + L-cysteinyl-[cysteine desulfurase] + A + AMP + 2 H(+) [RHEA:43340]
  Location: Cytoplasm

Pathway: thiamine diphosphate biosynthesis (cofactor biosynthesis) in Sulfurisphaera tokodaii (strain DSM 16993 / JCM 10545 / NBRC 100140 / 7) (Sulfolobus tokodaii).
